RHEA:41804: 3-oxobutanoyl-[ACP] + NADPH + H(+) = (3R)-hydroxybutanoyl-[ACP] + NADP(+)

Left side:
- 3-oxobutanoyl-[ACP]: GENERIC:9625; reactive part O-(S-3-oxobutanoylpantetheine-4'-phosphoryl)-L-serine residue (CHEBI:78450)
- NADPH [NADPH(4−)]: CHEBI:57783; formula C21H26N7O17P3, charge -4; SMILES NC(=O)C1=CN([C@@H]2O[C@H](COP(=O)([O-])OP(=O)([O-])OC[C@H]3O[C@@H](n4cnc5c(N)ncnc54)[C@H](OP(=O)([O-])[O-])[C@@H]3O)[C@@H](O)[C@H]2O)C=CC1
- H(+) [hydron]: CHEBI:15378; formula H, charge 1; SMILES [H+]
Right side:
- (3R)-hydroxybutanoyl-[ACP]: GENERIC:9626; reactive part O-(S-3R-hydroxybutanoylpantetheine-4'-phosphoryl)-L-serine residue (CHEBI:78451)
- NADP(+) [NADP(3−)]: CHEBI:58349; formula C21H25N7O17P3, charge -3; SMILES NC(=O)c1ccc[n+]([C@@H]2O[C@H](COP(=O)([O-])OP(=O)([O-])OC[C@H]3O[C@@H](n4cnc5c(N)ncnc54)[C@H](OP(=O)([O-])[O-])[C@@H]3O)[C@@H](O)[C@H]2O)c1
Reaction SMILES (left to right): *N[C@@H](COP(=O)([O-])OCC(C)(C)[C@@H](O)C(=O)NCCC(=O)NCCSC(=O)CC(C)=O)C(*)=O.NC(=O)C1=CN([C@@H]2O[C@H](COP(=O)([O-])OP(=O)([O-])OC[C@H]3O[C@@H](N4C=NC5=C4N=CN=C5N)[C@H](OP(=O)([O-])[O-])[C@@H]3O)[C@@H](O)[C@H]2O)C=CC1.[H+]>>*N[C@@H](COP(=O)([O-])OCC(C)(C)[C@@H](O)C(=O)NCCC(=O)NCCSC(=O)C[C@@H](C)O)C(*)=O.NC(=O)C1=CC=C[N+]([C@@H]2O[C@H](COP(=O)([O-])OP(=O)([O-])OC[C@H]3O[C@@H](N4C=NC5=C4N=CN=C5N)[C@H](OP(=O)([O-])[O-])[C@@H]3O)[C@@H](O)[C@H]2O)=C1
Status: approved, chemically balanced.

Enzymes curated in Swiss-Prot (6 proteins, 6 organisms):
- Escherichia coli (strain K12): fabG, 3-oxoacyl-[acyl-carrier-protein] reductase FabG (P0AEK2; physiological direction left-to-right; experimental; PMID:10629181, PMID:7592873, PMID:8910376)
- Homo sapiens (Human): FASN, Fatty acid synthase (P49327; physiological direction left-to-right; experimental; PMID:7567999, PMID:8962082, PMID:9356448)
- Bos taurus (Bovine): FASN, Fatty acid synthase (Q71SP7; physiological direction left-to-right; curator inference; PMID:16772574)
- Gallus gallus (Chicken): FASN, Fatty acid synthase (P12276; physiological direction left-to-right; curator inference; PMID:3182791, PMID:6361031, PMID:6654913)
- Mus musculus (Mouse): Fasn, Fatty acid synthase (P19096; physiological direction left-to-right; by similarity)
- Rattus norvegicus (Rat): Fasn, Fatty acid synthase (P12785; physiological direction left-to-right; curator inference; PMID:8250834)

Literature: PMID:7567999, PMID:6361031, PMID:10629181, PMID:8962082, PMID:7592873
